Possible Homo sapiens genes, matched automatically to the figure's text: NDUFB3, TNFAIP1, GSN, DSTN, CRK, MAPK14, MAPK1, AIMP2, GRAP2, AHSA1, POLDIP2, MAPK11, MAPK12, MAPK13, ACSM3, MAP2K4, MAPK3, MAPK8, MAPK9, MAPK10, CBX1, FSHR

Caption: A model delineating the possible mechanism by which C. elegans FLR-4 modulates longevity through a neuron-gut crosstalk, preventing aberrant activation of the Met-C and the p38-MAPK pathway on diet containing different B12 levels. In the flr-4 mutant, grown on a high B12 diet, the flux through the Met-C localized in the ADF serotonergic neurons directs the release of serotonin, which binds to MOD-1, its cognate receptor in the interneurons. These interneurons, in turn, release the neuropeptide FLR-2, which then binds to its cognate receptor FSHR-1 in the intestine. This cascade induces the oligomerization of TIR-1, activating the downstream p38-MAPK pathway. Consequently, this leads to an increase in CyTP gene expression, enhancement of osmotic stress tolerance and an extension of the lifespan of the flr-4 mutant grown on a high B12 diet. Created in BioRender. Mukhopadhyay, A. (2025) https://BioRender.com/83r2ngb
Paper: Methionine cycle in C. elegans serotonergic neurons regulates diet-dependent behaviour and longevity through neuron-gut signaling. Sabnam Sahin Rahman, et al. Nat Commun. 2025;16(NA). PMC12130505, F8
Pathway figure: Model of the B12-dependent neuron-gut signaling axis regulated by FLR-4
